One subsystem of iYali, a genome-scale metabolic model of Yarrowia lipolytica: 4 reactions and 1 gene.

1. 1-pyrroline-5-carboxylate dehydrogenase, EC 1.2.1.88
   1-pyrroline-5-carboxylate + 2 H2O + NAD => H+ + L-glutamate + NADH  (mitochondrion)
   Genes: YALI0B09647g
   Evidence: PMID 387737
   Note: Reaction included due to orthology and bidirectional BLAST with S. cerevisiae gene, added by getModelFromHomology

2. L-1-pyrroline-3-hydroxy-5-carboxylate dehydrogenase, EC 1.2.1.88
   1-pyrroline-3-hydroxy-5-carboxylic acid + 2 H2O + NAD => erythro-4-hydroxy-L-glutamic acid + H+ + NADH  (mitochondrion)
   Genes: YALI0B09647g
   Note: Reaction included due to orthology and bidirectional BLAST with S. cerevisiae gene, added by getModelFromHomology

3. L-4-hydroxyglutamate semialdehyde dehydrogenase, EC 1.2.1.88
   H2O + L-4-hydroxyglutamic semialdehyde + NAD <=> erythro-4-hydroxy-L-glutamic acid + 2 H+ + NADH  (mitochondrion)
   Genes: YALI0B09647g
   Note: Reaction included due to orthology and bidirectional BLAST with S. cerevisiae gene, added by getModelFromHomology

4. L-Glutamate 5-semialdehyde:NAD+ oxidoreductase, EC 1.5.1.12
   H2O + L-glutamic 5-semialdehyde + NAD <=> H+ + L-glutamate + NADH  (cytoplasm)
   Genes: YALI0B09647g
   Note: Reaction included from KEGG

Subsystem: Arginine and proline metabolism